sodium arsenite
Azumapecten farreri, Comparative Toxicogenomics Database, MeSH C017947

Sodium arsenite results in increased expression of mRNA:
- ABCC1, CDO1, DHX8, GAA, HS6ST1, HSPA5, MAP2K7, SRR, UGP2 (PMID 36459772)

Sodium arsenite results in decreased expression of mRNA:
- BLM, CHST11, CTSL, CTSS, DDO, GCNT1, HPGDS, MIOX (PMID 36459772)

Sodium arsenite affects the expression of mRNA:
- NOTCH1 (PMID 36459772)

Effects on cell and tissue processes:
- sodium arsenite affects amino acid metabolic process, in Gills (PMID 36459772)
- [sodium arsenite affects amino acid metabolic process] which results in decreased abundance of Glutamic Acid, in Gills (PMID 36459772)
- [sodium arsenite affects amino acid metabolic process] which results in decreased abundance of glutamine tyrosine copolymer, in Gills (PMID 36459772)
- sodium arsenite results in increased apoptotic process, in Gills (PMID 36459772)
- sodium arsenite affects carnitine metabolic process, in Gills (PMID 36459772)
- [sodium arsenite affects carnitine metabolic process] which results in decreased abundance of 3-methylbutyrylcarnitine, in Gills (PMID 36459772)
- sodium arsenite affects ceramide metabolic process, in Gills (PMID 36459772)
- [sodium arsenite affects ceramide metabolic process] which results in decreased abundance of N-palmitoylsphingosine, in Gills (PMID 36459772)
- sodium arsenite affects estrogen metabolic process, in Gills (PMID 36459772)
- [sodium arsenite affects estrogen metabolic process] which results in decreased abundance of Estradiol, in Gills (PMID 36459772)
- sodium arsenite affects fatty acid metabolic process, in Gills (PMID 36459772)
- [sodium arsenite affects fatty acid metabolic process] which results in increased abundance of docosapentaenoic acid, in Gills (PMID 36459772)
- [sodium arsenite affects fatty acid metabolic process] which results in increased abundance of protectin D1, in Gills (PMID 36459772)
- sodium arsenite affects folic acid metabolic process, in Gills (PMID 36459772)
- [sodium arsenite affects folic acid metabolic process] which results in increased abundance of Leucovorin, in Gills (PMID 36459772)
- sodium arsenite affects glutathione metabolic process, in Gills (PMID 36459772)
- [sodium arsenite affects glutathione metabolic process] which results in increased abundance of Glutathione, in Gills (PMID 36459772)
- sodium arsenite affects glycoside metabolic process, in Gills (PMID 36459772)
- [sodium arsenite affects glycoside metabolic process] which results in increased abundance of (2R)-2-O-beta-D-glucopyranosyl-2H-1,4-benzoxazin-3(4H)-one, in Gills (PMID 36459772)
- sodium arsenite affects heterocycle metabolic process, in Gills (PMID 36459772)
- [sodium arsenite affects heterocycle metabolic process] which results in decreased abundance of azaspiracid-2, in Gills (PMID 36459772)
- [sodium arsenite affects heterocycle metabolic process] which results in decreased abundance of hydroxynefazodone, in Gills (PMID 36459772)
- sodium arsenite affects hydrocarbon metabolic process, in Gills (PMID 36459772)
- [sodium arsenite affects hydrocarbon metabolic process] which results in decreased abundance of suillin, in Gills (PMID 36459772)
- sodium arsenite affects icosanoid metabolic process, in Gills (PMID 36459772)
- [sodium arsenite affects icosanoid metabolic process] which results in increased abundance of 11,12-epoxy-5,8,14-eicosatrienoic acid, in Gills (PMID 36459772)
- [sodium arsenite affects icosanoid metabolic process] which results in increased abundance of 20-hydroxyprostaglandin E2, in Gills (PMID 36459772)
- [sodium arsenite affects icosanoid metabolic process] which results in increased abundance of 5-hydroxy-6,8,11,14-eicosatetraenoic acid, in Gills (PMID 36459772)
- [sodium arsenite affects icosanoid metabolic process] which results in increased abundance of Eicosapentaenoic Acid, in Gills (PMID 36459772)
- sodium arsenite results in increased lipid oxidation, in Gills (PMID 36459772)
- [sodium arsenite results in increased lipid oxidation] which results in increased abundance of Malondialdehyde, in Gills (PMID 36459772)
- sodium arsenite affects peptide metabolic process, in Gills (PMID 36459772)
- [sodium arsenite affects peptide metabolic process] which results in increased abundance of gamma-glutamyl-leucine, in Gills (PMID 36459772)
- sodium arsenite affects spermidine metabolic process, in Gills (PMID 36459772)
- [sodium arsenite affects spermidine metabolic process] which results in increased abundance of Spermidine, in Gills (PMID 36459772)
- sodium arsenite affects sphingosine metabolic process, in Gills (PMID 36459772)
- [sodium arsenite affects sphingosine metabolic process] which results in increased abundance of Sphingosine, in Gills (PMID 36459772)
- sodium arsenite affects steroid metabolic process, in Gills (PMID 36459772)
- [sodium arsenite affects steroid metabolic process] which results in increased abundance of Estrone, in Gills (PMID 36459772)
- sodium arsenite results in increased superoxide dismutase activity, in Gills (PMID 36459772)
- sodium arsenite affects thymine metabolic process, in Gills (PMID 36459772)
- [sodium arsenite affects thymine metabolic process] which results in increased abundance of Thymine, in Gills (PMID 36459772)
